Curated chemical-gene interactions, Comparative Toxicogenomics Database
Organism: Mus musculus

Effects on cell and tissue processes:
- [Dextran Sulfate affects gamma-aminobutyric acid metabolic process] which results in increased abundance of the compound, in Testis (PMID 35093514)

Compound: pivagabine (MeSH C038979)
